Pathway figure: NcRNAs implicated in regulation of ferroptosis
Paper: Non-coding RNAs and ferroptosis: potential implications for cancer therapy. Amar Balihodzic, et al. Cell Death Differ. 2022 Jun;29(6):1094-1106. PMC9177660, F2
Automatic matches of the figure's words to Homo sapiens gene names (unchecked): GPX4, SLC7A11, ASCL4, NEAT1, LINC00618, MT1DP, OIP5-AS1
Automatic matches of the figure's words to Mus musculus gene names (unchecked): Gpx4, Slc7a11, Ascl4, Neat1

Caption: NcRNAs regulate ferroptosis via modulation of its key players at mRNA and protein levels. Ferroptosis agonists (ASCL4, LPCAT3, ALOX, CYP450) and ferroptosis antagonists (GPX4, SLC7A11, SLC3A2, FSP1) can be sponged and inhibited by overexpressed lncRNAs (pathways 1 and 2), circRNAs (pathways 3 and 4), and miRNAs (pathway 5) thus regulating the ferroptosis activity. Created with BioRender.
